Compound: Isodeoxycholate
KEGG compound C17661
Also called: Isodeoxycholic acid; 7alpha,12alpha-Dihydroxy-5beta-cholanic acid; 7alpha,12alpha-Dihydroxycholanoic acid

## Properties
  Formula: C24H40O4
  Exact mass: 392.2927
  Mol weight: 392.57

## Classification
  Lipids > ST  Sterol lipids > ST04 Bile acids and derivatives > ST0401 C24 bile acids, alcohols, and derivatives

## Cross-references
  CAS: 566-17-6
  PubChem: 96024004
  ChEBI: 81256
  LIPIDMAPS: LMST04010049
  NIKKAJI: J363.678J
